Automatic matches of the figure's words to Homo sapiens gene names (unchecked): MDM2, MYC, JUN, CD44, TCF4, DKK1

Caption: Wnt/β-catenin signaling was activated in gemcitabine resistant NSCLC cell lines. The 875 expression-altered genes were applied to IPA. IPA results showed that Wnt/β-catenin signaling was one of the most significantly activated pathway in gemcitabine resistant NSCLC cell lines. P value is 0.002 and 15 genes in the 875 gene-set were involved in this signaling pathway.
Paper: Array analysis for potential biomarker of gemcitabine identification in non-small cell lung cancer cell lines. Hai-Hong Zhang, et al. Int J Clin Exp Pathol. 2013;6(9):1734-1746. PMC3759480, F3
Pathway figure: Wnt/Beta-catenin signaling was activated in gemcitabine resistant NSCLC cell lines
